EC 3.5.1.140: carboxyguanidine deiminase

Reaction catalysed:
- carboxyguanidine + H2O = urea-1-carboxylate + NH4(+)
Comments:
- The enzyme, characterized from the bacterium Pseudomonas syringae, participates in the degradation of guanidine.
Class: Hydrolases (EC 3.-.-.-) > Acting on carbon-nitrogen bonds, other than peptide bonds (EC 3.5.-.-) > In linear amides (EC 3.5.1.-)
Rhea reactions: carboxyguanidin + H2O = urea-1-carboxylate + NH4(+) (RHEA:87279)
